bisindolylmaleimide I
Rattus norvegicus, Comparative Toxicogenomics Database, MeSH C070515

Bisindolylmaleimide I results in decreased activity of protein:
- Alpl (PMID 11171635)
- Atp2a2 (PMID 17003265)

Bisindolylmaleimide I results in decreased expression of mRNA:
- Edn1 (PMID 16080914)
- Vegfa (PMID 12590138)

Bisindolylmaleimide I results in decreased expression of protein:
- Edn1 (PMID 16080914)

Bisindolylmaleimide I results in increased expression of protein:
- Gja1 (PMID 34283317)

Bisindolylmaleimide I results in increased expression of mRNA:
- Htr2a (PMID 22791651)

Bisindolylmaleimide I results in increased activity of protein:
- Nts (PMID 18313772)

Interactions in context:
- bisindolylmaleimide I inhibits the reaction [AGT protein modified form results in increased expression of SERPINE1 mRNA] (PMID 12409145)
- bisindolylmaleimide I inhibits the reaction [Brimonidine Tartrate promotes the reaction [AGT protein results in increased abundance of Superoxides]] (PMID 18250367)
- bisindolylmaleimide I inhibits the reaction [Brimonidine Tartrate promotes the reaction [AGT protein results in increased expression of RHOA protein]] (PMID 18250367)
- bisindolylmaleimide I inhibits the reaction [[Phenylephrine co-treated with Adenosine Triphosphate] results in increased secretion of AVP protein] (PMID 11102496)
- bisindolylmaleimide I inhibits the reaction [CARTPT protein results in increased phosphorylation of GRIN1 protein] (PMID 19632277)
- bisindolylmaleimide I inhibits the reaction [[CGA protein co-treated with Atrazine] results in increased expression of STAR mRNA] (PMID 27554787)
- bisindolylmaleimide I inhibits the reaction [[EDN1 protein binds to and results in increased activity of EDNRB protein] which results in increased activity of NOS1 protein] (PMID 15245872)
- bisindolylmaleimide I inhibits the reaction [EDN1 protein results in increased expression of JUN mRNA] (PMID 12169099)
- bisindolylmaleimide I inhibits the reaction [EDN1 protein results in increased phosphorylation of JUN protein] (PMID 12169099)
- bisindolylmaleimide I inhibits the reaction [[EDN3 protein binds to and results in increased activity of EDNRB protein] which results in increased activity of NOS1 protein] (PMID 15245872)
- bisindolylmaleimide I inhibits the reaction [EDN3 protein results in increased secretion of Norepinephrine] (PMID 14759557)
- bisindolylmaleimide I inhibits the reaction [EGF protein results in decreased expression of UCP1 mRNA] (PMID 11742803)
- bisindolylmaleimide I inhibits the reaction [Tetradecanoylphorbol Acetate results in increased secretion of EGF protein] (PMID 12947092)
- bisindolylmaleimide I inhibits the reaction [Phenylephrine results in increased phosphorylation of EIF4EBP1 protein] (PMID 12720544)
- bisindolylmaleimide I promotes the reaction [FGF1 protein results in increased expression of UCP1 mRNA] (PMID 11742803)
- bisindolylmaleimide I promotes the reaction [FGF2 protein results in increased expression of UCP1 mRNA] (PMID 11742803)
- bisindolylmaleimide I inhibits the reaction [Tetradecanoylphorbol Acetate results in increased expression of FOS mRNA] (PMID 11687581)
- bisindolylmaleimide I inhibits the reaction [Docosahexaenoic Acids results in increased expression of GDNF mRNA] (PMID 28797567)
- bisindolylmaleimide I inhibits the reaction [Docosahexaenoic Acids results in increased secretion of GDNF protein] (PMID 28797567)
- Benzo(a)pyrene inhibits the reaction [bisindolylmaleimide I results in increased expression of GJA1 protein] (PMID 34283317)
- bisindolylmaleimide I inhibits the reaction [Benzo(a)pyrene results in decreased expression of GJA1 protein] (PMID 34283317)
- bisindolylmaleimide I inhibits the reaction [Phenylephrine results in increased expression of GJA1 mRNA] (PMID 16352648, 18445782)
- bisindolylmaleimide I inhibits the reaction [Phenylephrine results in increased expression of GJA1 protein] (PMID 18445782)
- bisindolylmaleimide I inhibits the reaction [Tetradecanoylphorbol Acetate results in increased phosphorylation of and results in increased degradation of GJA1 protein] (PMID 15685554)
- bisindolylmaleimide I inhibits the reaction [Adenosine Triphosphate results in increased expression of HSPD1 protein] (PMID 16178011)
- bisindolylmaleimide I inhibits the reaction [Tetradecanoylphorbol Acetate results in increased expression of JUN mRNA] (PMID 12169099)
- bisindolylmaleimide I inhibits the reaction [Tetradecanoylphorbol Acetate results in decreased expression of KCNIP2 mRNA] (PMID 16385079)
- bisindolylmaleimide I inhibits the reaction [Docosahexaenoic Acids results in increased phosphorylation of MAPK1 protein] (PMID 28797567)
- bisindolylmaleimide I inhibits the reaction [P2RY1 protein affects the reaction [Nucleotides results in increased phosphorylation of and results in increased activity of MAPK1 protein]] (PMID 17620283)
- bisindolylmaleimide I inhibits the reaction [Phenylephrine results in increased activity of MAPK1 protein] (PMID 12720544)
- bisindolylmaleimide I inhibits the reaction [Phenylephrine results in increased phosphorylation of MAPK1 protein] (PMID 18445782)
- bisindolylmaleimide I inhibits the reaction [Tetradecanoylphorbol Acetate results in increased phosphorylation of and results in increased activity of MAPK1 protein] (PMID 11687581)
- bisindolylmaleimide I promotes the reaction [muconaldehyde results in increased phosphorylation of MAPK1 protein] (PMID 15690152)
- bisindolylmaleimide I inhibits the reaction [cadmium acetate results in increased phosphorylation of MAPK14 protein] (PMID 15925026)
- bisindolylmaleimide I inhibits the reaction [Docosahexaenoic Acids results in increased phosphorylation of MAPK3 protein] (PMID 28797567)
- bisindolylmaleimide I inhibits the reaction [P2RY1 protein affects the reaction [Nucleotides results in increased phosphorylation of and results in increased activity of MAPK3 protein]] (PMID 17620283)
- bisindolylmaleimide I inhibits the reaction [Phenylephrine results in increased activity of MAPK3 protein] (PMID 12720544)
- bisindolylmaleimide I inhibits the reaction [Phenylephrine results in increased phosphorylation of MAPK3 protein] (PMID 18445782)
- bisindolylmaleimide I inhibits the reaction [Tetradecanoylphorbol Acetate results in increased phosphorylation of and results in increased activity of MAPK3 protein] (PMID 11687581)
- bisindolylmaleimide I promotes the reaction [muconaldehyde results in increased phosphorylation of MAPK3 protein] (PMID 15690152)
- bisindolylmaleimide I inhibits the reaction [Glucose results in increased expression of and results in increased phosphorylation of NCF1 protein] (PMID 17320767)
- bisindolylmaleimide I inhibits the reaction [NGF protein results in increased susceptibility to Capsaicin] (PMID 17324588)
- bisindolylmaleimide I inhibits the reaction [Norepinephrine results in increased expression of PLCB1 mRNA] (PMID 16714034)
- bisindolylmaleimide I inhibits the reaction [Norepinephrine results in increased expression of PLCB1 protein] (PMID 16714034)
- bisindolylmaleimide I inhibits the reaction [Norepinephrine results in increased expression of PLCB3 mRNA] (PMID 16714034)
- bisindolylmaleimide I inhibits the reaction [Norepinephrine results in increased expression of PLCB3 protein] (PMID 16714034)
- bisindolylmaleimide I inhibits the reaction [Norepinephrine results in increased expression of PLCD1 mRNA] (PMID 16714034)
- bisindolylmaleimide I inhibits the reaction [Norepinephrine results in increased expression of PLCD1 protein] (PMID 16714034)
- bisindolylmaleimide I inhibits the reaction [Norepinephrine results in increased expression of PLCG1 mRNA] (PMID 16714034)
- bisindolylmaleimide I inhibits the reaction [Norepinephrine results in increased expression of PLCG1 protein] (PMID 16714034)
- bisindolylmaleimide I inhibits the reaction [lysophosphatidic acid results in increased activity of PLD1 protein] (PMID 11243883)
- bisindolylmaleimide I inhibits the reaction [Clofibrate results in increased expression of PPARA mRNA] (PMID 11701232)
- bisindolylmaleimide I inhibits the reaction [pirinixic acid results in increased expression of PPARA mRNA] (PMID 11701232)
- bisindolylmaleimide I inhibits the reaction [manganese chloride results in increased expression of PTGS2 protein] (PMID 17084486)
- bisindolylmaleimide I inhibits the reaction [Serotonin results in increased expression of PTGS2 mRNA] (PMID 21262218)
- bisindolylmaleimide I inhibits the reaction [Isoflurane results in increased phosphorylation of PTK2 protein] (PMID 15194624)
- bisindolylmaleimide I inhibits the reaction [Thiopental results in increased phosphorylation of PTK2 protein] (PMID 15194624)
- bisindolylmaleimide I inhibits the reaction [Phenylephrine results in increased activity of RPS6KB1 protein] (PMID 12720544)
- bisindolylmaleimide I inhibits the reaction [Phenylephrine results in increased activity of RPS6KB2 protein] (PMID 12720544)
- bisindolylmaleimide I inhibits the reaction [Glucose results in increased expression of SERPINE1 mRNA] (PMID 12409145)
- bisindolylmaleimide I inhibits the reaction [Hydrogen Peroxide results in increased expression of SERPINE1 mRNA] (PMID 12409145)
- bisindolylmaleimide I inhibits the reaction [Tetradecanoylphorbol Acetate results in increased expression of SERPINE1 mRNA] (PMID 12409145)
- bisindolylmaleimide I inhibits the reaction [Norepinephrine results in increased phosphorylation of SHC1 protein alternative form] (PMID 19168439)
- bisindolylmaleimide I inhibits the reaction [Tetradecanoylphorbol Acetate results in increased phosphorylation of SHC1 protein alternative form] (PMID 19168439)
- bisindolylmaleimide I inhibits the reaction [Cadmium Chloride results in increased phosphorylation of and results in decreased activity of SP1 protein] (PMID 12499119)
- bisindolylmaleimide I inhibits the reaction [GR 73632 promotes the reaction [Capsaicin results in increased secretion of TAC1 protein]] (PMID 18809416)
- bisindolylmaleimide I inhibits the reaction [3-(2-hydroxy-4-(1,1-dimethylheptyl)phenyl)-4-(3-hydroxypropyl)cyclohexanol results in increased expression of TH mRNA] (PMID 18992715)
- bisindolylmaleimide I inhibits the reaction [Colforsin results in increased expression of TH mRNA] (PMID 18992715)
- bisindolylmaleimide I inhibits the reaction [HU 211 results in decreased expression of TH mRNA] (PMID 18992715)
- bisindolylmaleimide I inhibits the reaction [GR 73632 results in increased phosphorylation of TRPV1 protein] (PMID 18809416)
- bisindolylmaleimide I inhibits the reaction [Calcitriol results in increased expression of VDR mRNA] (PMID 20006981)
- bisindolylmaleimide I inhibits the reaction [Chenodeoxycholic Acid results in increased expression of VDR mRNA] (PMID 20006981)
- bisindolylmaleimide I inhibits the reaction [Tetradecanoylphorbol Acetate results in increased expression of VDR mRNA] (PMID 20006981)

Effects on cell and tissue processes:
- bisindolylmaleimide I results in decreased activation of protein kinase C activity, in Liver, Epithelial Cells, Cell Line (PMID 34283317)
- bisindolylmaleimide I inhibits the reaction [Atrazine promotes the reaction [CGA protein results in increased androgen biosynthetic process]], in Leydig Cells, Cells, Cultured (PMID 27554787)
- bisindolylmaleimide I inhibits the reaction [Vitamin B 12 inhibits the reaction [4-Aminopyridine results in increased calcium-mediated signaling]], in Prefrontal Cortex, Synaptosomes (PMID 19073169)
- bisindolylmaleimide I promotes the reaction [Ouabain results in increased calcium-mediated signaling], in Mast Cells, Cells, Cultured (PMID 11516627)
- bisindolylmaleimide I inhibits the reaction [[4-Aminopyridine affects cellular calcium ion homeostasis] which results in increased abundance of Calcium], in Cerebral Cortex, Presynaptic Terminals, Cytosol (PMID 35643327)
- bisindolylmaleimide I inhibits the reaction [Acrylamide results in decreased cellular metabolic process], in PC12 Cells (PMID 33545342)
- bisindolylmaleimide I inhibits the reaction [glycidamide results in decreased cellular metabolic process], in PC12 Cells (PMID 33545342)
- bisindolylmaleimide I inhibits the reaction [Morphine results in increased chemical synaptic transmission], in Raphe Nuclei, Neurons (PMID 15813995)
- bisindolylmaleimide I inhibits the reaction [[4-Aminopyridine co-treated with Calcium Chloride] results in increased glutamate secretion], in Cerebral Cortex, Synaptosomes (PMID 33621091)
- typhaneoside promotes the reaction [bisindolylmaleimide I inhibits the reaction [[4-Aminopyridine co-treated with Calcium Chloride] results in increased glutamate secretion]], in Cerebral Cortex, Synaptosomes (PMID 33621091)
- bisindolylmaleimide I inhibits the reaction [Ouabain results in increased histamine secretion mediated by immunoglobulin], in Mast Cells, Cells, Cultured (PMID 11516627)
- bisindolylmaleimide I inhibits the reaction [Glucose results in increased positive regulation of ERK1 and ERK2 cascade], in Aorta, Muscle, Smooth, Vascular, Cells, Cultured (PMID 12409145)
- bisindolylmaleimide I inhibits the reaction [4-Aminopyridine results in increased positive regulation of glutamate secretion, neurotransmission], in Hippocampus, Synaptosomes (PMID 31264847)
- bisindolylmaleimide I inhibits the reaction [Glucose results in increased positive regulation of protein kinase C signaling], in Aorta, Muscle, Smooth, Vascular, Cells, Cultured (PMID 12409145)
- bisindolylmaleimide I inhibits the reaction [Acetylcholine results in increased positive regulation of vasoconstriction], in Umbilical Veins (PMID 27421582)
- bisindolylmaleimide I inhibits the reaction [Phorbol 12,13-Dibutyrate results in increased vasoconstriction], in Aorta, Muscle, Smooth, Vascular (PMID 16987344)
- [Monocrotaline co-treated with bisindolylmaleimide I] inhibits the reaction [Phenylephrine results in increased vasoconstriction], in Lung (PMID 17179254)
- [Monocrotaline co-treated with bisindolylmaleimide I] inhibits the reaction [Propofol results in increased vasoconstriction], in Lung (PMID 17179254)
